MNXR96279: Biomass Thermotoga - values taken from iJR904

Reaction: 0.7302 diphosphate + 45.5608 ADP + 45.5628 phosphate = BIOMASS + 5e-05 NADH + 0.136 UTP + 0.203 GTP + 0.126 CTP + 5e-05 acetyl-CoA + 3e-06 succinyl-CoA + 0.488 L-alanine + 0.428 L-leucine + 0.09 L-histidine + 0.21 L-proline + 0.035 putrescine + 0.007 spermidine + 0.05 (6S)-5-methyl-5,6,7,8-tetrahydrofolate + 1e-05 FAD + 0.326 L-lysine + 0.458 L-aspartate + 0.001398 undecaprenyl diphosphate + 0.241 L-threonine + 0.001398 13,14-Dimethyloctacosanedioic acid ACP (C30:0 ACP) + 0.001398 15,16-Dimethyltriacontanedioic acid ACP (C32:0 ACP) + 0.0276 Peptidoglycan subunit of Thermotoga maritima + 0.003495 Thermotoga maritima glycolipid 1 + 0.003495 Thermotoga maritima glycolipid 2 + 0.402 L-valine + 0.0247 dATP + 0.582 glycine + 0.0254 dGTP + 0.0254 dCTP + 0.25 L-glutamine + 0.0247 dTTP + 45.7318 ATP + 0.00013 NADP(+) + 6e-06 CoA + 0.001 AMP + 0.276 L-isoleucine + 0.001398 1,2-dihexadecanoyl-sn-glycero-3-phosphate + 0.001398 Phosphatidylglycerophosphate (dihexadecanoyl, n-C16:0) + 0.205 L-serine + 0.087 L-cysteine + 0.154 Glycogen + 0.0004 NADPH + 0.146 L-methionine + 0.281 L-arginine + 0.25 L-glutamate + 0.054 L-tryptophan + 0.176 L-phenylalanine + 0.131 L-tyrosine + 0.00215 NAD(+) + 45.5608 H2O
Not balanced or not checked.
Compounds:
- diphosphate (MNXM11; chebi:33019), HO7P2, charge -3, SMILES [H]OP(=O)([O-])OP(=O)([O-])[O-]
- ADP (MNXM40333; chebi:456216), C10H12N5O10P2, charge -3, SMILES NC1=NC=NC2=C1N=CN2[C@@H]1O[C@H](COP(=O)([O-])OP(=O)([O-])[O-])[C@@H](O)[C@H]1O
- phosphate (MNXM9; chebi:43474), HO4P, charge -2, SMILES [H]OP(=O)([O-])[O-]
- BIOMASS (BIOMASS; mnx:BIOMASS)
- NADH (MNXM10; chebi:57945), C21H27N7O14P2, charge -2, SMILES NC(=O)C1=CN([C@@H]2O[C@H](COP(=O)([O-])OP(=O)([O-])OC[C@H]3O[C@@H](N4C=NC5=C4N=CN=C5N)[C@H](O)[C@@H]3O)[C@@H](O)[C@H]2O)C=CC1
- UTP (MNXM1101474; chebi:46398), C9H11N2O15P3, charge -4, SMILES O=C1C=CN([C@@H]2O[C@H](COP(=O)([O-])OP(=O)([O-])OP(=O)([O-])[O-])[C@@H](O)[C@H]2O)C(=O)N1
- GTP (MNXM1103553; chebi:37565), C10H12N5O14P3, charge -4, SMILES NC1=NC2=C(N=CN2[C@@H]2O[C@H](COP(=O)([O-])OP(=O)([O-])OP(=O)([O-])[O-])[C@@H](O)[C@H]2O)C(=O)N1
- CTP (MNXM1103718; chebi:37563), C9H12N3O14P3, charge -4, SMILES NC1=NC(=O)N([C@@H]2O[C@H](COP(=O)([O-])OP(=O)([O-])OP(=O)([O-])[O-])[C@@H](O)[C@H]2O)C=C1
- acetyl-CoA (MNXM1104266; chebi:57288), C23H34N7O17P3S, charge -4, SMILES CC(=O)SCCNC(=O)CCNC(=O)[C@H](O)C(C)(C)COP(=O)([O-])OP(=O)([O-])OC[C@H]1O[C@@H](N2C=NC3=C2N=CN=C3N)[C@H](O)[C@@H]1OP(=O)([O-])[O-]
- succinyl-CoA (MNXM1104774; chebi:57292), C25H35N7O19P3S, charge -5, SMILES CC(C)(COP(=O)([O-])OP(=O)([O-])OC[C@H]1O[C@@H](N2C=NC3=C2N=CN=C3N)[C@H](O)[C@@H]1OP(=O)([O-])[O-])[C@@H](O)C(=O)NCCC(=O)NCCSC(=O)CCC(=O)[O-]
- L-alanine (MNXM1105732; chebi:57972), C3H7NO2, charge 0, SMILES C[C@H]([NH3+])C(=O)[O-]
- L-leucine (MNXM1106761; chebi:57427), C6H13NO2, charge 0, SMILES CC(C)C[C@H]([NH3+])C(=O)[O-]
- L-histidine (MNXM1107769; chebi:57595), C6H9N3O2, charge 0, SMILES [NH3+][C@@H](CC1=CNC=N1)C(=O)[O-]
- L-proline (MNXM114; chebi:60039), C5H9NO2, charge 0, SMILES O=C([O-])[C@@H]1CCC[NH2+]1
- putrescine (MNXM118; chebi:326268), C4H14N2, charge 2, SMILES [NH3+]CCCC[NH3+]
- spermidine (MNXM124; chebi:57834), C7H22N3, charge 3, SMILES [NH3+]CCCC[NH2+]CCC[NH3+]
- (6S)-5-methyl-5,6,7,8-tetrahydrofolate (MNXM1363963; chebi:18608), C20H23N7O6, charge -2, SMILES CN1C2=C(N=C(N)NC2=O)NC[C@@H]1CNC1=CC=C(C(=O)N[C@@H](CCC(=O)[O-])C(=O)[O-])C=C1
- FAD (MNXM1364149; chebi:57692), C27H33N9O15P2, charge 0, SMILES CC1=CC2=C(C=C1C)N(C[C@H](O)[C@H](O)[C@H](O)COP(=O)(O)OP(=O)(O)OC[C@H]1O[C@@H](N3C=NC4=C3N=CN=C4N)[C@H](O)[C@@H]1O)C1=NC(=O)NC(=O)C1=N2
- L-lysine (MNXM1364268; chebi:32551), C6H15N2O2, charge 1, SMILES [NH3+]CCCC[C@H]([NH3+])C(=O)[O-]
- L-aspartate (MNXM1364497; chebi:29991), C4H6NO4, charge -1, SMILES [NH3+][C@@H](CC(=O)[O-])C(=O)[O-]
- undecaprenyl diphosphate (MNXM1364680; chebi:53042), C55H92O7P2, charge 0, SMILES CC(C)=CCCC(C)=CCCC(C)=CCCC(C)=CCCC(C)=CCCC(C)=CCCC(C)=CCCC(C)=CCCC(C)=CCCC(C)=CCCC(C)=CCOP(=O)(O)OP(=O)(O)O
- L-threonine (MNXM142; chebi:57926), C4H9NO3, charge 0, SMILES C[C@@H](O)[C@H]([NH3+])C(=O)[O-]
- 13,14-Dimethyloctacosanedioic acid ACP (C30:0 ACP) (MNXM147687; biggM:dmosACP)
- 15,16-Dimethyltriacontanedioic acid ACP (C32:0 ACP) (MNXM147690; biggM:dmtaACP)
- Peptidoglycan subunit of Thermotoga maritima (MNXM148421; biggM:peptido_TM)
- Thermotoga maritima glycolipid 1 (MNXM148515; biggM:TM_GL1)
- Thermotoga maritima glycolipid 2 (MNXM148516; biggM:TM_GL2)
- L-valine (MNXM199; chebi:57762), C5H11NO2, charge 0, SMILES CC(C)[C@H]([NH3+])C(=O)[O-]
- dATP (MNXM286; chebi:61404), C10H12N5O12P3, charge -4, SMILES NC1=NC=NC2=C1N=CN2[C@H]1C[C@H](O)[C@@H](COP(=O)([O-])OP(=O)([O-])OP(=O)([O-])[O-])O1
- glycine (MNXM29; chebi:57305), C2H5NO2, charge 0, SMILES [NH3+]CC(=O)[O-]
- dGTP (MNXM344; chebi:61429), C10H12N5O13P3, charge -4, SMILES NC1=NC2=C(N=CN2[C@H]2C[C@H](O)[C@@H](COP(=O)([O-])OP(=O)([O-])OP(=O)([O-])[O-])O2)C(=O)N1
- dCTP (MNXM360; chebi:61481), C9H12N3O13P3, charge -4, SMILES NC1=NC(=O)N([C@H]2C[C@H](O)[C@@H](COP(=O)([O-])OP(=O)([O-])OP(=O)([O-])[O-])O2)C=C1
- L-glutamine (MNXM37; chebi:58359), C5H10N2O3, charge 0, SMILES NC(=O)CC[C@H]([NH3+])C(=O)[O-]
- dTTP (MNXM394; chebi:37568), C10H13N2O14P3, charge -4, SMILES CC1=CN([C@H]2C[C@H](O)[C@@H](COP(=O)([O-])OP(=O)([O-])OP(=O)([O-])[O-])O2)C(=O)NC1=O
- ATP (MNXM3; chebi:30616), C10H12N5O13P3, charge -4, SMILES NC1=NC=NC2=C1N=CN2[C@@H]1O[C@H](COP(=O)([O-])OP(=O)([O-])OP(=O)([O-])[O-])[C@@H](O)[C@H]1O
- NADP(+) (MNXM5; chebi:58349), C21H25N7O17P3, charge -3, SMILES NC(=O)C1=CC=C[N+]([C@@H]2O[C@H](COP(=O)([O-])OP(=O)([O-])OC[C@H]3O[C@@H](N4C=NC5=C4N=CN=C5N)[C@H](OP(=O)([O-])[O-])[C@@H]3O)[C@@H](O)[C@H]2O)=C1
- CoA (MNXM727276; chebi:57287), C21H32N7O16P3S, charge -4, SMILES CC(C)(COP(=O)([O-])OP(=O)([O-])OC[C@H]1O[C@@H](N2C=NC3=C2N=CN=C3N)[C@H](O)[C@@H]1OP(=O)([O-])[O-])[C@@H](O)C(=O)NCCC(=O)NCCS
- AMP (MNXM728294; chebi:456215), C10H12N5O7P, charge -2, SMILES NC1=NC=NC2=C1N=CN2[C@@H]1O[C@H](COP(=O)([O-])[O-])[C@@H](O)[C@H]1O
- L-isoleucine (MNXM728337; chebi:58045), C6H13NO2, charge 0, SMILES CC[C@H](C)[C@H]([NH3+])C(=O)[O-]
- 1,2-dihexadecanoyl-sn-glycero-3-phosphate (MNXM731668; chebi:72859), C35H67O8P, charge -2, SMILES CCCCCCCCCCCCCCCC(=O)OC[C@H](COP(=O)([O-])[O-])OC(=O)CCCCCCCCCCCCCCC
- Phosphatidylglycerophosphate (dihexadecanoyl, n-C16:0) (MNXM734044; biggM:pgp160), C38H74O13P2, charge -2, SMILES CCCCCCCCCCCCCCCC(=O)OCC(COP(=O)([O-])OCC(O)COP(=O)([O-])O)OC(=O)CCCCCCCCCCCCCCC
- L-serine (MNXM737787; chebi:33384), C3H7NO3, charge 0, SMILES [NH3+][C@@H](CO)C(=O)[O-]
- L-cysteine (MNXM738068; chebi:35235), C3H7NO2S, charge 0, SMILES [NH3+][C@@H](CS)C(=O)[O-]
- Glycogen (MNXM738130; biggM:glycogen), C24H42O21, charge 0, SMILES OCC1OC(OC2C(CO)OC(OC3C(CO)OC(OC4C(CO)OC(O)C(O)C4O)C(O)C3O)C(O)C2O)C(O)C(O)C1O
- NADPH (MNXM738702; chebi:57783), C21H26N7O17P3, charge -4, SMILES NC(=O)C1=CN([C@@H]2O[C@H](COP(=O)([O-])OP(=O)([O-])OC[C@H]3O[C@@H](N4C=NC5=C4N=CN=C5N)[C@H](OP(=O)([O-])[O-])[C@@H]3O)[C@@H](O)[C@H]2O)C=CC1
- L-methionine (MNXM738804; chebi:57844), C5H11NO2S, charge 0, SMILES CSCC[C@H]([NH3+])C(=O)[O-]
- L-arginine (MNXM739527; chebi:32682), C6H15N4O2, charge 1, SMILES NC(=[NH2+])NCCC[C@H]([NH3+])C(=O)[O-]
- L-glutamate (MNXM741173; chebi:29985), C5H8NO4, charge -1, SMILES [NH3+][C@@H](CCC(=O)[O-])C(=O)[O-]
- L-tryptophan (MNXM741553; chebi:57912), C11H12N2O2, charge 0, SMILES [NH3+][C@@H](CC1=CNC2=C1C=CC=C2)C(=O)[O-]
- L-phenylalanine (MNXM741664; chebi:58095), C9H11NO2, charge 0, SMILES [NH3+][C@@H](CC1=CC=CC=C1)C(=O)[O-]
- L-tyrosine (MNXM76; chebi:58315), C9H11NO3, charge 0, SMILES [NH3+][C@@H](CC1=CC=C(O)C=C1)C(=O)[O-]
- NAD(+) (MNXM8; chebi:57540), C21H26N7O14P2, charge -1, SMILES NC(=O)C1=CC=C[N+]([C@@H]2O[C@H](COP(=O)([O-])OP(=O)([O-])OC[C@H]3O[C@@H](N4C=NC5=C4N=CN=C5N)[C@H](O)[C@@H]3O)[C@@H](O)[C@H]2O)=C1
- H2O (WATER; mnx:WATER), H2O, charge 0, SMILES [H]O[H]

The same reaction in each source database:
- BiGG BIOMASS_Ecoli_TM (Biomass Thermotoga - values taken from iJR904): 45.5608 ADP C10H12N5O10P2 + 45.56035 H+ + 45.5628 Phosphate + 0.7302 Diphosphate = BIOMASS + 0.05 5-Methyltetrahydrofolate + 5e-05 Acetyl-CoA + 0.488 L-Alanine + 0.001 AMP C10H12N5O7P + 0.281 L-Arginine + 0.458 L-Aspartate + 45.7318 ATP C10H12N5O13P3 + 6e-06 Coenzyme A + 0.126 CTP C9H12N3O14P3 + 0.087 L-Cysteine + 0.0247 DATP C10H12N5O12P3 + 0.0254 DCTP C9H12N3O13P3 + 0.0254 DGTP C10H12N5O13P3 + 0.0247 DTTP C10H13N2O14P3 + 1e-05 Flavin adenine dinucleotide oxidized + 0.25 L-Glutamine + 0.25 L-Glutamate + 0.582 Glycine + 0.154 Glycogen C6H10O5 + 0.203 GTP C10H12N5O14P3 + 45.5608 H2O H2O + 0.09 L-Histidine + 0.276 L-Isoleucine + 0.428 L-Leucine + 0.326 L-Lysine + 0.146 L-Methionine + 0.00215 Nicotinamide adenine dinucleotide + 5e-05 Nicotinamide adenine dinucleotide - reduced + 0.00013 Nicotinamide adenine dinucleotide phosphate + 0.0004 Nicotinamide adenine dinucleotide phosphate - reduced + 0.001398 1,2-dihexadecanoyl-sn-glycerol 3-phosphate + 0.001398 Phosphatidylglycerophosphate (dihexadecanoyl, n-C16:0) + 0.176 L-Phenylalanine + 0.21 L-Proline + 0.035 Putrescine + 0.205 L-Serine + 0.007 Spermidine + 3e-06 Succinyl-CoA + 0.241 L-Threonine + 0.054 L-Tryptophan + 0.131 L-Tyrosine + 0.001398 Undecaprenyl diphosphate + 0.136 UTP C9H11N2O15P3 + 0.402 L-Valine + 0.003495 Thermotoga maritima glycolipid 1 + 0.003495 Thermotoga maritima glycolipid 2 + 0.001398 13,14-Dimethyloctacosanedioic acid ACP (C30:0 ACP) + 0.001398 15,16-Dimethyltriacontanedioic acid ACP (C32:0 ACP) + 0.0276 Peptidoglycan subunit of Thermotoga maritima
